Reaction: Zidovudine <-> Zidovudine (SABIO-RK)

Rattus norvegicus: enzyme, Slc22a7 (Q5RLM2). Source: Functional characterization of rat organic anion transporter 2 in LLC-PK1 cells (PMID 11504818).
  - Zidovudine => Zidovudine; tissue liver; rate law Michaelis-Menten; recombinant; 37 °C; Km(Zidovudine) 2.6e-05 ± 1.3e-06 M, Vmax 1.105e-09 ± 4.833e-11 mol s^-1 g^-1